Sphingolipid metabolism in Oryza sativa subsp. japonica (Rice)

Class: Sphingolipid metabolism

Member: Glucosamine inositolphosphorylceramide transferase 1, gene GINT1 (Os05g0540000), UniProt Q53WK1, EC 2.4.99.-
  Cofactors: Mn(2+)
  Location: Membrane; Multi-pass membrane protein
  Function: Essential protein. Glycosyltransferase that mediates the glycosylation of glycosylinositol phosphorylceramides (GIPCs), the major sphingolipids in the plasma membrane; acts as a HexN(Ac)-specific GIPC sugar transferase. Responsible for the glycosylation of a subgroup of GIPCs found in seeds and pollen that contain GlcNAc and GlcN (GlcN(Ac)). Maybe involved in the maintenance of cell-cell adhesion.
  Evidence for the pathway: experimental (PMID:29760197)
